Reaction: NADH + H+ + 16alpha-Hydroxyandrost-4-ene-3,17-dione <-> NAD+ + 16alpha-Hydroxydehydroepiandrosterone (SABIO-RK)